TSKS (testis-specific serine kinase substrate)
Signalling relations curated in SPIKE. Organism: Homo sapiens.

- Interacts with: SLK [PMID 17474147]; GRB2 [PMID 17474147]; ABL1 [PMID 17474147]; FYN [PMID 17474147]; TSSK2 (Y2H) [PMID 15044604]; MTTP [PMID 17474147]